N-Acetyl-D-glucosamine(anhydrous)N-Acetylmuramyl-tripeptide (cpd15397) in ModelSEED biochemistry

formula C34H52N6O19, charge -2, mass 848.0; SMILES CC(=O)NC1=COC(CO)C(OC2OC(CO)C(O)C(O)C2NC(C)=O)C1OC(C)C(=O)NC(C)C(=O)NC(CCC(=O)[O-])C(=O)NC(CCCC([NH3+])C(=O)[O-])C(=O)[O-]; InChIKey ZWZMFRJKRXDGBE-UHFFFAOYSA-L

MetaCyc CPD0-2155; BiGG anhgm3p

Formed in:
- N-Acetyl-D-glucosamine + 1,6-anhydrous-N-Acetylmuramyl-tripeptide => H2O + 2 H+ + N-Acetyl-D-glucosamine(anhydrous)N-Acetylmuramyl-tripeptide (rxn08074)
- H+ [outside] + N-Acetyl-D-glucosamine(anhydrous)N-Acetylmuramyl-tripeptide [outside] <=> H+ [inside] + N-Acetyl-D-glucosamine(anhydrous)N-Acetylmuramyl-tripeptide [inside] (rxn08075)
- H2O + N-Acetyl-D-glucosamine(anhydrous)N-Acetylmuramyl-tetrapeptide <=> D-Alanine + N-Acetyl-D-glucosamine(anhydrous)N-Acetylmuramyl-tripeptide (rxn08077)
- two linked disacharide tetrapeptide and tripeptide murein units (uncrosslinked, middle of chain) <=> N-Acetyl-D-glucosamine(anhydrous)N-Acetylmuramyl-tripeptide + N-Acetyl-D-glucosamine(anhydrous)N-Acetylmuramyl-tetrapeptide (rxn08938)
- two linked disacharide tripeptide murein units (uncrosslinked, middle of chain) => H2O + 2 N-Acetyl-D-glucosamine(anhydrous)N-Acetylmuramyl-tripeptide (rxn08939)
Consumed in:
- H2O + N-Acetyl-D-glucosamine(anhydrous)N-Acetylmuramyl-tripeptide <=> L-alanine-D-glutamate-meso-2,6-diaminoheptanedioate + N-Acetyl-D-glucosamine(anhydrous)N-Acetylmuramic acid (rxn08073)